Biosynthesis of vanchrobactin, trivanchrobactin, divanchrobactin in Vibrio campbellii

Organism: Vibrio campbellii (NCBI taxon 680)
Biosynthetic class: NRPS, Type I
Locus: CP030789.1, positions 1592806-1607403
Annotation: completeness unknown, quality questionable.

Compounds
vanchrobactin: SMILES C1=CC(=C(C(=C1)O)O)C(=O)N[C@H](CCCN=C(N)N)C(=O)N[C@@H](CO)C(=O)O; database ids npatlas:NPA016075
trivanchrobactin: SMILES C1=CC(=C(C(=C1)O)O)C(=O)N[C@H](CCCN=C(N)N)C(=O)N[C@@H](CO)C(=O)OC[C@@H](C(=O)OC[C@@H](C(=O)O)NC(=O)[C@@H](CCCN=C(N)N)NC(=O)C2=C(C(=CC=C2)O)O)NC(=O)[C@@H](CCCN=C(N)N)NC(=O)C3=C(C(=CC=C3)O)O; database ids npatlas:NPA018703
divanchrobactin: SMILES C1=CC(=C(C(=C1)O)O)C(=O)N[C@H](CCCN=C(N)N)C(=O)N[C@@H](CO)C(=O)OC[C@@H](C(=O)O)NC(=O)[C@@H](CCCN=C(N)N)NC(=O)C2=C(C(=CC=C2)O)O; database ids npatlas:NPA019471

Genes, in cluster order
DSB67_23650 (AXB34353.1; 697 aa, - strand): TonB-dependent receptor. predicted role: transport
DSB67_23655 (AXB34354.1; 439 aa, + strand): enterochelin esterase. predicted role: biosynthetic, additional
DSB67_23660 (AXB34355.1; 64 aa, + strand): MbtH family protein. predicted role: biosynthetic, additional
DSB67_23665 (AXB34356.1; 2820 aa, + strand): non-ribosomal peptide synthetase. predicted role: biosynthetic; domain order Condensation_Starter - AMP-binding - PCP - Epimerization - Condensation_DCL - AMP-binding - PCP - Thioesterase
fecE (DSB67_23670; 135 aa, - strand): Fe(3+)-dicitrate ABC transporter ATP-binding protein. predicted role: transport
DSB67_23675 (122 aa, - strand): Fe(3+)-siderophore ABC transporter permease
DSB67_23680 (AXB34671.1; 427 aa, + strand): enterobactin transporter EntS. predicted role: transport

References: PMID 22275102, doi:10.1128/JB.06583-11